# HexR regulon

Organism: Serratia proteamaculans 568
Source: RegPrecise 3
Regulator type: Transcription factor
Regulation mode: repressor
Size: 5 genes in 4 operons
Method: comparative genomics reconstruction; positions are relative to the first gene's start codon

Regulated operons:
- zwf-eda. Site: ATGTAAGAAAATTACAA at -41 (score 5.7). Genes: zwf (Spro_2768): Glucose-6-phosphate 1-dehydrogenase (EC 1.1.1.49); eda (Spro_2767): 2-dehydro-3-deoxyphosphogluconate aldolase (EC 4.1.2.14).
- ybfA. Site: GTGTAACAAAATTACGT at -188 (score 5.2). Genes: ybfA (Spro_1250): Putative exported protein.
- hexR. Site: TTGTAATTTTCTTACAT at -328 (score 5.7). Genes: hexR (Spro_2769): Central carbohydrate metabolism transcription regulator HexR, RpiR family.
- ppc. Sites: GCGTAATTAAATTTCAG at -166 (score 4.8); GTGAAATTTACTTACAA at -51 (score 5). Genes: ppc (Spro_4783): Phosphoenolpyruvate carboxylase (EC 4.1.1.31).

Biological process: Central carbohydrate metabolism
Effector: 2-keto-3-deoxy-6-phosphogluconate
Regulator family: RpiR
Regulator locus tag: Spro_2769
Regulog: HexR - Enterobacteriales
